Pathway: CMP-3-deoxy-D-manno-octulosonate biosynthesis
Organism: Acinetobacter baumannii (strain ATCC 17978 / DSM 105126 / CIP 53.77 / LMG 1025 / NCDC KC755 / 5377)

Class: Nucleotide-sugar biosynthesis

Sub-pathway: CMP-3-deoxy-D-manno-octulosonate from 3-deoxy-D-manno-octulosonate and CTP
Step 1 of 1: 3-deoxy-manno-octulosonate cytidylyltransferase, gene kdsB (A1S_1557), UniProt A3M4Z0, EC 2.7.7.38
  3-deoxy-alpha-D-manno-oct-2-ulosonate + CTP = CMP-3-deoxy-beta-D-manno-octulosonate + diphosphate [RHEA:23448]
  Location: Cytoplasm
  Function: Activates KDO (a required 8-carbon sugar) for incorporation into bacterial lipopolysaccharide in Gram-negative bacteria.
  Evidence for the pathway: by sequence model
